dihydroneopterin aldolase (EC 4.1.2.25): catalytic mechanism

7,8 dihydroneopterin from Staphylococcus aureus is able to catalyse the conversion of 7,8 dihydroneopterin to 6 hydroxymethyl 7,8 dihydroneopterin, an aldol cleavage reaction which also produces glycoaldehyde, a key step in the synthesis of folate, which can in turn be used for the synthesis of purines. The enzyme is an attractive target for antibiotics, as the it is found in MRSA, thus structural information can be used to design inhibitors of the enzyme.
Reference protein: Dihydroneopterin aldolase, folB (P56740) of Staphylococcus aureus
Reaction: 7,8-dihydroneopterin (CHEBI:17001) => 2-amino-6-(hydroxymethyl)-7,8-dihydropteridin-4-one (CHEBI:44841) + glycolaldehyde (CHEBI:17071)

Catalytic residues:
- Lys100 (Lys100 in PDB 2dhn chain A, CATH 3.30.1130.10): proton acceptor, proton donor
- Glu22 (Glu22 in PDB 2dhn chain A, CATH 3.30.1130.10): electrostatic stabiliser

Mechanism proposal 1 (rating 2 of 3): The reaction is an aldol cleavage reaction similar to those catalysed by aldolases. Deprotonation of the 7C OH by Lys 100, assisted by Glu 22, results in an unstable enamine intermediate which collapses to form the products glycoaldehyde and deprotonated 6 hydroxymethyl dho which picks up a proton from Lys 100 to regenerate the catalytically active form of the enzyme.
Step 1. Lys100 deprotonates the C7 hydroxyl, this results in the C6-C7 bond being broken and an enamine intermediate being formed along with glycoaldehyde. Water acts as a general acid assisting in the enamine formation.
Step 2. The unstable enamine intermediate collapses upon protonation by Lys100 to form the product HP.
Chemical components: bimolecular elimination, overall product formed, native state of enzyme regenerated, assisted tautomerisation (not keto-enol), overall reactant used, proton transfer
References: Crystal structure and reaction mechanism of 7,8-dihydroneopterin aldolase from staphylococcus aureus (PMID:9586996); Mechanism of dihydroneopterin aldolase: functional roles of the conserved active site glutamate and lysine residues. (PMID:17176045)
